Caption: Box-and-whisker plots of the concentrations of metabolites involved in energy metabolism in the plasma of HCs and CFS patients. The coloured plots denote HCs (green) and CFS patients (red). The horizontal lines indicate the minimum, maximum, median, and first and third quartile. #P < 0.10; *P < 0.05; **P < 0.01 (Mann–Whitney U-test).
Paper: Index markers of chronic fatigue syndrome with dysfunction of TCA and urea cycles. Emi Yamano, et al. Sci Rep. 2016;6:34990. PMC5057083, F1
Pathway figure: Index markers of chronic fatigue syndrome with dysfunction of TCA and urea cycles
